beta-D-Galactosyl-1,4-N-acetyl-D-glucosaminyl-glycoprotein (cpd02910) in ModelSEED biochemistry

formula C14H24NO11R, charge 0, mass 383.0; SMILES *O[C@@H]1O[C@H](CO)[C@@H](O[C@@H]2O[C@H](CO)[C@H](O)[C@H](O)[C@H]2O)[C@H](O)[C@H]1NC(C)=O

Synonyms: B-Gal-14-NacGlc-R; a beta-D-galactosyl-(1,4)-N-acetyl-beta-D-glucosaminyl-R; a beta-D-galactosyl-(1->4)-N-acetyl-beta-D-glucosaminyl derivative; a beta-D-galactosyl-(1->4)-N-acetyl-beta-D-glucosaminyl-R; a type 2 histo-blood group antigen precursor disaccharide; an N-acetyllactosaminyl-R; beta-D-Gal-(1->4)-beta-D-GlcNAc-OR

KEGG C04791; MetaCyc B-Gal-14-NacGlc-R; ChEBI 133507

Formed in:
- N-Acetyl-beta-D-glucosaminyl-glycopeptide + UDP-D-galactopyranose <=> UDP + H+ + beta-D-Galactosyl-1,4-N-acetyl-D-glucosaminyl-glycoprotein (rxn41752, EC 2.4.1.38)
Consumed in:
- CMP-N-acetylneuraminate + beta-D-Galactosyl-1,4-N-acetyl-D-glucosaminyl-glycoprotein <=> CMP + H+ + alpha-N-Acetylneuraminyl-2,3-beta-D-galactosyl-1,4-N-acetyl-D- glucosaminyl-glycoprotein (rxn03151, EC 2.4.99.6)
- CMP-N-acetylneuraminate + beta-D-Galactosyl-1,4-N-acetyl-D-glucosaminyl-glycoprotein <=> CMP + H+ + alpha-N-Acetylneuraminyl-2,6-beta-D-galactosyl-1,4-N-acetyl-D- glucosaminyl-glycoprotein (rxn03862, EC 2.4.99.1)
- CMP-N-acetylneuraminate + beta-D-Galactosyl-1,4-N-acetyl-D-glucosaminyl-glycoprotein <=> CMP + H+ + an N-acetyl-alpha-neuraminyl-(2->6)-beta-D-galactosyl-(1->4)-N-acetyl-beta-D-glucosaminyl-R (rxn43801)
- beta-D-Galactosyl-1,4-N-acetyl-D-glucosaminyl-glycoprotein + GDP-beta-L-fucose <=> GDP + H+ + CPD-8594 (rxn45912)
- beta-D-Galactosyl-1,4-N-acetyl-D-glucosaminyl-glycoprotein + UDP-D-galactopyranose <=> UDP + H+ + ALPHA-D-GALACTOSYL-ETCETERA-GLUCOSAMINYL (rxn46532)
- UDP-N-acetylglucosamine + beta-D-Galactosyl-1,4-N-acetyl-D-glucosaminyl-glycoprotein <=> UDP + H+ + N-ACETYL-BETA-D-GLUCOSAMINYL-13-ETCETERA (rxn47288)
- beta-D-Galactosyl-1,4-N-acetyl-D-glucosaminyl-glycoprotein + GDP-beta-L-fucose <=> GDP + H+ + Type-2-H-Antigen (rxn47478)
- beta-D-Galactosyl-1,4-N-acetyl-D-glucosaminyl-glycoprotein + UDP-D-galactopyranose <=> UDP + H+ + alpha-D-Galactosyl-1,3-beta-D-galactosyl-1,4-N-acetyl-D- glucosaminyl-R (rxn48801)
- beta-D-Galactosyl-1,4-N-acetyl-D-glucosaminyl-glycoprotein + GDP-beta-L-fucose <=> GDP + H+ + a beta-D-galactosyl-(1->4)-[alpha-L-fucosyl-(1->3)]-N-acetyl-beta-D-glucosaminyl derivative (rxn48894)
- UDP-N-acetylglucosamine + beta-D-Galactosyl-1,4-N-acetyl-D-glucosaminyl-glycoprotein <=> UDP + H+ + N-Acetyl-beta-D-glucosaminyl-1,3-beta-D-galactosyl-1,4-N-acetyl-D- glucosaminyl-R (rxn48903)
- UDP-N-acetylglucosamine + beta-D-Galactosyl-1,4-N-acetyl-D-glucosaminyl-glycoprotein <=> UDP + H+ + N-Acetyl-beta-D-glucosaminyl-1,6-beta-D-galactosyl-1,4-N-acetyl-D- glucosaminyl-R (rxn49137)